MNXR164358: reaction in the MetaNetX namespace

Reaction: an AmbB non-ribosomal peptide synthase (MNXM1089661) + L-alanyl-[AmbE non-ribosomal peptide synthase] (MNXM1089770) = an ambE non-ribosomal peptide synthase (MNXM1089662) + L-alanyl-[AmbB non-ribosomal peptide synthase] (MNXM1089769)
Mass and charge balanced.
Compounds:
- an AmbB non-ribosomal peptide synthase (MNXM1089661; metacycM:AmbB), C14H25N3O8PS*2, charge -1, SMILES [*]N[C@@H](COP(=O)([O-])OCC(C)(C)[C@@H](O)C(=O)NCCC(=O)NCCS)C([*])=O
- L-alanyl-[AmbE non-ribosomal peptide synthase] (MNXM1089770; metacycM:L-alanyl-AmbE), C17H31N4O9PS*2, charge 0, SMILES [*]N[C@@H](COP(=O)([O-])OCC(C)(C)[C@@H](O)C(=O)NCCC(=O)NCCSC(=O)[C@H](C)[NH3+])C([*])=O
- an ambE non-ribosomal peptide synthase (MNXM1089662; metacycM:AmbE), C14H25N3O8PS*2, charge -1, SMILES [*]N[C@@H](COP(=O)([O-])OCC(C)(C)[C@@H](O)C(=O)NCCC(=O)NCCS)C([*])=O
- L-alanyl-[AmbB non-ribosomal peptide synthase] (MNXM1089769; metacycM:L-Alanyl-AmbB), C17H31N4O9PS*2, charge 0, SMILES [*]N[C@@H](COP(=O)([O-])OCC(C)(C)[C@@H](O)C(=O)NCCC(=O)NCCSC(=O)[C@H](C)[NH3+])C([*])=O
EC numbers: 2.3.1

The same reaction in each source database:
- MetaCyc RXN-19486: L-alanyl-[AmbB non-ribosomal peptide synthase] + an ambE non-ribosomal peptide synthase => L-alanyl-[AmbE non-ribosomal peptide synthase] + an AmbB non-ribosomal peptide synthase
